Target: CNIH3
Organism: Homo sapiens
Identifier: Q8TBE1
Protein name: Protein cornichon homolog 3

Regulation collected from pathway and interaction resources:
- AR (Androgen receptor) regulates transcription of CNIH3 [HTRIdb; PMID 20610535]

Intercellular roles and location: intracellular, transmembrane